Ortholog: ribosomal RNA-processing protein 8
KEGG ortholog K14850
Symbol: RRP8
EC: 2.1.1.287

Functional classification:
  KEGG Orthology (KO) > Brite Hierarchies > Protein families: genetic information processing > Ribosome biogenesis
  Enzymes > 2. Transferases > 2.1  Transferring one-carbon groups > 2.1.1  Methyltransferases > 2.1.1.287  25S rRNA (adenine645-N1)-methyltransferase
  Ribosome biogenesis > Eukaryotic type > Pre-60S particles > Other pre-60S particles

Genes in model organisms:
  Homo sapiens (human): RRP8
  Mus musculus (house mouse): Rrp8
  Drosophila melanogaster (fruit fly): CG7137
  Caenorhabditis elegans (nematode): rrp-8
  Saccharomyces cerevisiae (budding yeast): RRP8
  Arabidopsis thaliana (thale cress): AT5G40530
  Rattus norvegicus (rat): Rrp8
  Danio rerio (zebrafish): rrp8
  Schizosaccharomyces pombe (fission yeast): rrp8
  Oryza sativa japonica (Japanese rice): 4329847

References:
  Bousquet-Antonelli C et al. Rrp8p is a yeast nucleolar protein functionally linked to Gar1p and involved in pre-rRNA cleavage at site A2. RNA 6:826-43 (2000) doi:10.1017/s1355838200992288
